TC 4.C: Acyl CoA ligase-coupled transporters
============================================

The third type of group translocators are the putative acyl-CoA ligase-coupled transporters.(4.C.1, 2 and 3) They use the energy of ATP to thioesterify fatty acids and other acids such as carnitine in a process believed to be coupled to transport. A role in group translocation is not fully accepted, and many acyl-CoA ligases clearly do not function directly in transport.

4.C.1  The Fatty Acid Group Translocation (FAT) Family
4.C.2  The Carnitine O-Acyl Transferase (CarAT) Family
4.C.3  The Acyl-CoA Thioesterase (ACoA-T) Family